# CSL-Notch1ICD-Maml1 complex

Organism: Mus musculus
Source: CORUM
Cell line: Neuro-2a cells
Reference: PMID 20118921

NLK-induced phosphorylation of Notch1ICD lowers the interaction between Notch1ICD and CSL or Maml1.

Subunits (3):
- Rbpj (recombination signal binding protein for immunoglobulin kappa J region): Recombining binding protein suppressor of hairless
- Maml1 (mastermind like transcriptional coactivator 1): Mastermind-like protein 1
- Notch1 (notch 1): Neurogenic locus notch homolog protein 1

Synonyms: Notch1ICD-CSL-Maml1 complex
Functions: regulation of transcription, DNA-templated; Notch signaling pathway; nucleus
